References for The SRP-independent Targeting (SND) Family (TC 9.A.64)

Aviram, N., T. Ast, E.A. Costa, E.C. Arakel, S.G. Chuartzman, C.H. Jan, S. Haßdenteufel, J. Dudek, M. Jung, S. Schorr, R. Zimmermann, B. Schwappach, J.S. Weissman, and M. Schuldiner. (2016). The SND proteins constitute an alternative targeting route to the endoplasmic reticulum. Nature 540: 134-138.
Haßdenteufel, S., M. Sicking, S. Schorr, N. Aviram, C. Fecher-Trost, M. Schuldiner, M. Jung, R. Zimmermann, and S. Lang. (2017). hSnd2 protein represents an alternative targeting factor to the endoplasmic reticulum in human cells. FEBS Lett. 591: 3211-3224.
Tirincsi, A., M. Sicking, D. Hadzibeganovic, S. Haßdenteufel, and S. Lang. (2021). The Molecular Biodiversity of Protein Targeting and Protein Transport Related to the Endoplasmic Reticulum. Int J Mol Sci 23:.